# References for The Plastid Outer Envelope Porin of 24 kDa (OEP24) Family (TC 1.B.28)

Bölter, B. and J. Soll. (2001). Ion channels in the outer membranes of chloroplasts and mitochondria: open doors or regulated gates? EMBO J. 20: 1-6.
Klinger, A., V. Gosch, U. Bodensohn, R. Ladig, and E. Schleiff. (2019). The signal distinguishing between targeting of outer membrane β-barrel protein to plastids and mitochondria in plants. Biochim. Biophys. Acta. Mol. Cell Res 1866: 663-672.
Pohlmeyer, K., J. Soll, R. Grimm, K. Hill, and R. Wagner. (1998). A high-conductance solute channel in the chloroplastic outer envelope from Pea. Plant Cell 10: 1207-1216.
Röhl T., M. Mitzkus and J. Soll. (1999). The outer envelope protein OEP24 from pea chloroplasts can functionally replace the mitochondrial VDAC in yeast. FEBS Lett. 460: 591-594.
Ulrich, T., L.E. Gross, M.S. Sommer, E. Schleiff, and D. Rapaport. (2012). Chloroplast β-barrel proteins are assembled into the mitochondrial outer membrane in a process that depends on the TOM and TOB complexes. J. Biol. Chem. 287: 27467-27479.